Possible Homo sapiens genes, matched automatically to the figure's text: SIRT3, MTOR, TLR4, USF2, SMAD3, THBS1, NLRP3, NDUFS3, SIRT1, UCP2

Caption: Role of oxidative stress in sepsis-associated acute kidney injury (SA-AKI). This figure illustrates the key pathways and molecular mechanisms contributing to oxidative stress and kidney injury in SA-AKI. Mitochondrial dysfunction induces excessive reactive oxygen species (ROS) production, leading to the activation of the NLR family pyrin domain containing 3 (NLRP3) inflammasome, which exacerbates renal inflammation and contributes to apoptosis, pyroptosis, and ferroptosis in renal epithelial cells. Promoting autophagy may facilitate the clearance of damaged organelles and toxic metabolites, thereby alleviating cellular injury. LPS: lipopolysaccharide; TLR4: Toll-like receptor 4; SIRT3: sirtuin 3; AMPK: adenosine monophosphate (AMP)-activated protein kinase; Akt: protein kinase B; mTOR: mammalian target of rapamycin; PI3K: phosphoinositide 3-kinase; NF-κB: nuclear factor κB; PGC-1α: peroxisome proliferator-activated receptor (PPAR) gamma coactivator 1α; Nrf-2: nuclear factor erythroid 2-related factor 2; USF2: upstream stimulatory factor 2; THBS1: thrombospondin 1; TGF-β: transforming growth factor β; Smad3: SMAD family member 3; CO: carbon monoxide; HIF-1α: hypoxia-inducible factor 1α; NDUFS3: nicotinamide adenine dinucleotide, reduced form (NADH):ubiquinone oxidoreductase core subunit S3; UCP2: uncoupling protein 2; ATP: adenosine triphosphate; IR: ischemia-reperfusion
Paper: Role of oxidative stress in sepsis: Mechanisms, pathways, and therapeutic strategies. Xin-Ru Yang, et al. J Pharm Anal. 2026 Apr;16(4). PMC13091083, F3
Pathway figure: Oxidative stress in sepsis-associated acute kidney injury (SA-AKI)
